L-threonine degradation via oxydo-reductase pathway in Xanthomonas campestris pv. campestris (strain ATCC 33913 / DSM 3586 / NCPPB 528 / LMG 568 / P 25)

Class: Amino-acid degradation

Sub-pathway: glycine from L-threonine
Step 1 of 2: L-threonine 3-dehydrogenase, gene tdh (XCC0945), UniProt O34268, EC 1.1.1.103
  L-threonine + NAD(+) = (2S)-2-amino-3-oxobutanoate + NADH + H(+) [RHEA:13161]
  Cofactors: Zn(2+)
  Location: Cytoplasm
  Function: Catalyzes the NAD(+)-dependent oxidation of L-threonine to 2-amino-3-ketobutyrate.
  Evidence for the pathway: by sequence model
